BAIAP2L1: pathway-derived functional interactions
Reactome functional interaction network. Organism: Homo sapiens.

- BAIAP2L1 is functionally linked, without direction, to [same complex, shared input] RHOF.